A drug

Properties
* Formula: C18H18N6O5S2
* Exact mass: 462.0780
* Mol weight: 462.51

Efficacy
* Antibacterial, Cell wall biosynthesis inhibitor

Targets
* penicillin binding protein

Pathways of the targets
* Peptidoglycan biosynthesis (ko00550)

Interactions
* Drug interaction

Class
* Antibacterial
* DG01710  beta-Lactam antibiotic
* DG01714  Cephalosporin skeleton group
* DG01488  Cephem
* DG01774  First-generation cephalosporin

Name of this drug: Cefatrizine (USAN)
KEGG drug D02406

Classification
* Anatomical Therapeutic Chemical (ATC) classification > J ANTIINFECTIVES FOR SYSTEMIC USE > J01 ANTIBACTERIALS FOR SYSTEMIC USE > J01D OTHER BETA-LACTAM ANTIBACTERIALS > J01DB First-generation cephalosporins > J01DB07 Cefatrizine
* Drug groups > Antibacterial > DG01710  beta-Lactam antibiotic > DG01714  Cephalosporin skeleton group > DG01488  Cephem > DG00552  Cefatrizine
* Drug groups > Antibacterial > DG01774  First-generation cephalosporin > DG00552  Cefatrizine
* Antimicrobials > Antibacterials > Cell wall biosynthesis inhibitor, beta-lactam > First-generation cephalosporin

Comment
* ATC code: J01DB07
* Chemical structure group: DG00552

Cross-references
* CAS: 51627-14-6
* PubChem: 7849464
* ChEBI: 131730
* LigandBox: D02406
* J-GLOBAL: J11.176G
